Pathway: glutathione biosynthesis
Organism: Buchnera aphidicola subsp. Baizongia pistaciae (strain Bp)

Class: Sulfur metabolism

Sub-pathway: glutathione from L-cysteine and L-glutamate
Step 1 of 2: Glutamate--cysteine ligase, gene gshA (bbp_368), UniProt Q89AD8, EC 6.3.2.2
  L-cysteine + L-glutamate + ATP = gamma-L-glutamyl-L-cysteine + ADP + phosphate + H(+) [RHEA:13285]
Step 2 of 2: Glutathione synthetase, gene gshB (bbp_490), UniProt P59495, EC 6.3.2.3
  gamma-L-glutamyl-L-cysteine + glycine + ATP = glutathione + ADP + phosphate + H(+) [RHEA:13557]
  Cofactors: Mg(2+), Mn(2+)
  Evidence for the pathway: by sequence model
